MNXR205541: reaction in the MetaNetX namespace

Reaction: (R)-lactate (MNXM1371362) [side 1] + 2 Ferricytochrome c (MNXM1582433) [side 2] = 2 Ferrocytochrome C (MNXM1582439) [side 2] + 2 H(+) (MNXM1) [side 2] + pyruvate (MNXM23) [side 1]
Mass and charge balanced. Transport between compartments.

The same reaction in each source database:
- VMH HMR_3859: 2 Ferricytochrome c [mitochondrion] + D-lactate [cytosol] => 2 h [cytosol] + Pyruvate [cytosol] + 2 Ferrocytochrome C [mitochondrion]
